Timm17b: innate immunity interactions
Curated in InnateDB. Organism: Mus musculus.

- Eed interacts with Timm17b (physical association). coimmunoprecipitation, stem cell, embryo, PMID 24457600; affinity chromatography technology, PMID 24457600